Pathway figure: Cytoskeletal proteins in cerebral cavernous malformation signaling pathways
Paper: Role of cytoskeletal proteins in cerebral cavernous malformation signaling pathways: a proteomic analysis †Electronic supplementary information (ESI) available. See DOI: 10.1039/c3mb70199a Click here for additional data file. Click here for additional data file. Click here for additional data file.  . Sarah Schwartz Baxter, et al. Mol Biosyst. 2014 Jul 3;10(7):1881-1889. PMC4043921, Fig. 4
Automatic matches of the figure's words to Homo sapiens gene names (unchecked): MTOR, PDCD10, OSM, KRIT1, SMURF1, MYH9

Caption: . Summary model for signaling pathway for CCM development.
